Reaction: 1-14:0-2-lysophosphatidylcholine + Triacylglycerol (16:0/16:0/18:3(6Z,9Z,12Z)) = Phosphatidylcholine(14:0/18:3(6Z,9Z,12Z)) + 1,2-dihexadecanoyl-sn-glycerol
Not balanced or not checked.
Compounds:
- 1-14:0-2-lysophosphatidylcholine (MNXM1091648; biggM:1agpc140)
- Triacylglycerol (16:0/16:0/18:3(6Z,9Z,12Z)) (MNXM1094175; biggM:tag160160183n6)
- Phosphatidylcholine(14:0/18:3(6Z,9Z,12Z)) (MNXM1093709; biggM:pc140183n6)
- 1,2-dihexadecanoyl-sn-glycerol (MNXM3132; chebi:82929), C35H68O5, charge 0, SMILES CCCCCCCCCCCCCCCC(=O)OC[C@H](CO)OC(=O)CCCCCCCCCCCCCCC

The same reaction in each source database:
- BiGG: 1-14:0-2-lysophosphatidylcholine + Triacylglycerol (16:0/16:0/18:3(6Z,9Z,12Z)) = 1,2-Diacyl-sn-glycerol (dihexadecanoyl, n-C16:0) + Phosphatidylcholine(14:0/18:3(6Z,9Z,12Z))

Names: Phospholipid: diacylglycerol acyltransferase (16:0/16:0/18:3(6Z,9Z,12Z))

Source identifiers: BiGG PLDAGAT_PALM_PALM_GLNA_PC_1_c
MetaNetX MNXR162044
